2-dehydropantoate 2-reductase (panE, b0425, UniProt P0A9J4); also called Ketopantoate reductase, KPA reductase, KPR

Organism: Escherichia coli K-12 MG1655
EC: 1.1.1.169
Location: Cytoplasm (Potential)
General function: Involved in oxidation-reduction process
Specific function: Catalyzes the NADPH-dependent reduction of ketopantoate into pantoic acid

Reactions
2-dehydropantoate + NADPH + Hydrogen ion + 2-Dehydropantoate => NADP + (R)-pantoate + (R)-Pantoate

Metabolites
(R)-Pantoate; 2-Dehydropantoate; Hydrogen ion; NADP; NADPH

Gene Ontology
Component: cell part; cytoplasm; intracellular part
Function: binding; catalytic activity; coenzyme binding; cofactor binding; NADP or NADPH binding; nucleotide binding; oxidoreductase activity
Process: cellular metabolic process; coenzyme biosynthetic process; coenzyme metabolic process; cofactor metabolic process; metabolic process; oxidation reduction; pantothenate biosynthetic process

References
PMID 9278503, PMID 16042595, PMID 17229734, PMID 17242510, PMID 16884311, PMID 16738553, PMID 15966718, PMID 11724562, PMID 11123955, PMID 10736170